chrysogine biosynthetic gene cluster (FunBGCs FBGC00352)

Organism: Fusarium graminearum PH-1
Core enzymes: NRPS

Genes, in cluster order
- chry6 (FGRAMPH1_01T21957; CEF87652.1; 240 aa, -): glutaminase Chry6
- chry1 (FGRAMPH1_01T21959; CEF88223.1; 2381 aa, -): nonribosomal peptide synthetase Chry1
- chry2 (FGRAMPH1_01T21961; CEF87644.1; 671 aa, +): amidotransferase Chry2
- chry3 (FGRAMPH1_01T21963; CEF87840.1; 379 aa, -): 2OG-Fe(II)-dependent dioxygenase Chry3
- chry4 (FGRAMPH1_01T21965; CEF85999.1; 259 aa, +): short-chain dehydrogenase/reductase Chry4
- chry5 (FGRAMPH1_01T21967; CEF88821.1; 494 aa, -): FAD-linked oxidoreductase Chry5

References: PMID 28708398, doi:10.1021/acs.jnatprod.6b00822